MNXR166009: palmitoyl-protein hydrolase

Reaction: L-cysteinyl-[protein] + hexadecanoate = S-hexadecanoyl-L-cysteinyl-[protein] + H2O
Not balanced or not checked.
Compounds:
- L-cysteinyl-[protein] (MNXM1089926; rheaG:10131)
- hexadecanoate (MNXM108; chebi:7896), C16H31O2, charge -1, SMILES CCCCCCCCCCCCCCCC(=O)[O-]
- S-hexadecanoyl-L-cysteinyl-[protein] (MNXM1090232; rheaG:11032)
- H2O (WATER; mnx:WATER), H2O, charge 0, SMILES [H]O[H]
EC numbers: 3.1.2.22 (palmitoyl-protein hydrolase)

The same reaction in each source database:
- Rhea 19233: S-hexadecanoyl-L-cysteinyl-[protein] + H2O = L-cysteinyl-[protein] + hexadecanoate + H(+)
